MNXR192574: 5,10-methylenetetrahydromethanopterin:coenzyme-F420 oxidoreductase

Reaction: 5,10-methylenetetrahydromethanopterin (MNXM1103747) + 1,5-dihydrocoenzyme F420 (MNXM1370084) = 5-methyl-5,6,7,8-tetrahydromethanopterin (MNXM1103787) + coenzyme gamma-F420-2 (MNXM1364225)
Mass and charge balanced.
Compounds:
- 5,10-methylenetetrahydromethanopterin (MNXM1103747; chebi:57818), C31H42N6O16P, charge -3, SMILES C[C@@H]1NC2=C(C(=O)NC(N)=N2)N2CN(C3=CC=C(C[C@H](O)[C@H](O)[C@H](O)CO[C@H]4O[C@H](COP(=O)([O-])O[C@@H](CCC(=O)[O-])C(=O)[O-])[C@@H](O)[C@H]4O)C=C3)[C@H](C)[C@@H]12
- 1,5-dihydrocoenzyme F420 (MNXM1370084; chebi:15823), C29H38N5O18P, charge 0, SMILES C[C@H](OP(=O)(O)OC[C@@H](O)[C@@H](O)[C@@H](O)CN1C2=C(C=CC(O)=C2)CC2=C1NC(=O)NC2=O)C(=O)N[C@@H](CCC(=O)N[C@@H](CCC(=O)O)C(=O)O)C(=O)O
- 5-methyl-5,6,7,8-tetrahydromethanopterin (MNXM1103787; chebi:58116), C31H44N6O16P, charge -3, SMILES C[C@@H]1NC2=C(C(=O)NC(N)=N2)N(C)[C@H]1[C@@H](C)NC1=CC=C(C[C@H](O)[C@H](O)[C@H](O)CO[C@H]2O[C@H](COP(=O)([O-])O[C@@H](CCC(=O)[O-])C(=O)[O-])[C@@H](O)[C@H]2O)C=C1
- coenzyme gamma-F420-2 (MNXM1364225; chebi:16848), C29H36N5O18P, charge 0, SMILES C[C@H](OP(=O)(O)OC[C@@H](O)[C@@H](O)[C@@H](O)CN1C2=CC(O)=CC=C2C=C2C(=O)NC(=O)N=C21)C(=O)N[C@@H](CCC(=O)N[C@@H](CCC(=O)O)C(=O)O)C(=O)O
EC numbers: 1.5.98.2 (5,10-methylenetetrahydromethanopterin reductase)

The same reaction in each source database:
- KEGG R04464 (5,10-methylenetetrahydromethanopterin:coenzyme-F420 oxidoreductase): 5,10-Methylenetetrahydromethanopterin + Reduced coenzyme F420 <=> 5-Methyl-5,6,7,8-tetrahydromethanopterin + Coenzyme F420
- SABIO-RK 4147: Reduced coenzyme F420 + 5,10-Methylenetetrahydromethanopterin = Coenzyme F420 + 5-Methyl-5,6,7,8-tetrahydromethanopterin
